Data on one enzyme class from the literature (BRENDA)
Reaction: (2E,6E)-farnesyl diphosphate + 3 isopentenyl diphosphate = 3 diphosphate + all-trans-hexaprenyl diphosphate
Reaction and mechanism in Micrococcus luteus: (2E,6E)-farnesyl diphosphate + 3 isopentenyl diphosphate = 3 diphosphate + all-trans-hexaprenyl diphosphate (mechanism: farnesyl diphosphate binds to the components of the enzyme (A and B) to form an aggregate, A-B-(farnesyl diphosphate)-Mg2+, which probably represents an intermediary state of enzyme catalysis) [Yoshida 1987]
Natural substrates and products in Micrococcus luteus: (2E,6E)-farnesyl diphosphate + 3 isopentenyl diphosphate -> 3 diphosphate + all-trans-hexaprenyl diphosphate (the enzyme prefers farnesyl diphosphate to geranylgeranyl diphosphate (activity is 3fold higher) as an allylic substrate and does not show activity for geranyl diphosphate and dimethylallyl diphosphate) [Fujii 1982]; (2E,6E)-farnesyl diphosphate + isopentenyl diphosphate -> diphosphate + all-trans-hexaprenyl diphosphate + heptaprenyl diphosphate [Li 2019]
Substrates and products in Micrococcus luteus: geranylgeranyl diphosphate + 2 isopentenyl diphosphate -> 2 diphosphate + all-trans-hexaprenyl diphosphate (the enzyme prefers farnesyl diphosphate to geranylgeranyl diphosphate (activity is 3fold higher) as an allylic substrate and does not show activity for geranyl diphosphate and dimethylallyl diphosphate) [Fujii 1982]; (2E,6E)-farnesyl diphosphate + 3 isopentenyl diphosphate -> 3 diphosphate + all-trans-hexaprenyl diphosphate [Yoshida 1989a, Yoshida 1989b, Zhang 2000]; (2E,6E)-farnesyl diphosphate + 1 but-3-enyl diphosphate -> diphosphate + (E)-norgeranylgeranyl diphosphate [Nagaki 2001]; (2E,6E)-farnesyl diphosphate + 3-ethylbut-3-enyl diphosphate -> diphosphate + (all-E)-3-ethyl-7,11,15-trimethylhexadeca-2,6,10,14-tetraenyl diphosphate + (all-E)-3,7-diethyl-11,15,19-trimethylicosa-2,6,10,14,18-pentaenyl diphosphate [Nagaki 2001]; norfarnesyl diphosphate is not accepted as substrate [Nagaki 2001]; (2E,6E)-farnesyl diphosphate + 3-ethylbut-3-enyl diphosphate -> diphosphate + (all-E)-3-ethyl-7,11,15-trimethylhexadeca-2,6,10,14-tetraenyl diphosphate + (all-E)-3,7-diethyl-11,15,19-trimethyleicosa-2,6,10,14,18-pentaenyl diphosphate [Nagaki 2004]; (2E,6E)-farnesyl diphosphate + 3-propylbut-3-enyl diphosphate -> ? [Nagaki 2004]; (2E,6E)-farnesyl diphosphate + but-3-enyl diphosphate -> diphosphate + (E)-norgeranylgeranyl diphosphate [Nagaki 2004]; no activity with 3-butylbut-3-enyl diphosphate, norfarnesyl diphosphate or norgeranylgeranyl diphosphate [Nagaki 2004]; geranyl diphosphate + 4 isopentenyl diphosphate -> 4 diphosphate + all-trans-hexaprenyl diphosphate (geranyl diphosphate is a poor substrate) [Zhang 2000]; geranylgeranyl diphosphate + 2 isopentenyl diphosphate -> 2 diphosphate + all-trans-hexaprenyl diphosphate [Zhang 2000]
Inhibitors (-) in Micrococcus luteus: 1,2-Cyclohexanedione (results in a rapid loss of the component B activity. Component A is resistant, retaining the initial activity almost completely. Farnesyl diphosphate, isopentenyl diphosphate, farnesyl monophosphate and inorganic diphosphate protect the synthase against the inactivation by N-ethylmaleimide, farnesyl diphosphate being the most effective. The presence of Mg2+ is essential for the protection by isopentenyl diphosphate and inorganic diphosphate. For protection of the synthase activity against the inactivation by 2,3-butanedione, the presence of farnesyl diphosphate, isopentenyl diphosphate and Mg2+ is more effective than that of the individual substrates and Mg2+. Inorganic diphosphate provides substantial protection. In the absence of component A, the component B activity is not protected by any substrates or its analogue) [Yoshida 1989b]; 2,3-Butanedione (results in a rapid loss of the component B activity. Component A is resistant, retaining the initial activity almost completely. Farnesyl diphosphate, isopentenyl diphosphate, farnesyl monophosphate and inorganic diphosphate protect the synthase against the inactivation by N-ethylmaleimide, farnesyl diphosphate being the most effective. The presence of Mg2+ is essential for the protection by isopentenyl diphosphate and inorganic diphosphate. For protection of the synthase activity against the inactivation by 2,3-butanedione, the presence of farnesyl diphosphate, isopentenyl diphosphate and Mg2+ is more effective than that of the individual substrates and Mg2+. Inorganic diphosphate provides substantial protection. In the absence of component A, the component B activity is not protected by any substrates or its analogue) [Yoshida 1989b]; iodoacetamide (results in a rapid loss of the component B activity. Component A is resistant, retaining the initial activity almost completely. Farnesyl diphosphate, isopentenyl diphosphate, farnesyl monophosphate and inorganic diphosphate protect the synthase against the inactivation by N-ethylmaleimide, farnesyl diphosphate being the most effective. The presence of Mg2+ is essential for the protection by isopentenyl diphosphate and inorganic diphosphate. For protection of the synthase activity against the inactivation by 2,3-butanedione, the presence of farnesyl diphosphate, isopentenyl diphosphate and Mg2+ is more effective than that of the individual substrates and Mg2+. Inorganic diphosphate provides substantial protection. In the absence of component A, the component B activity is not protected by any substrates or its analogue) [Yoshida 1989b]
Inhibitors (-) in Micrococcus luteus: N-ethylmaleimide (results in a rapid loss of the component B activity. Component A is resistant, retaining the initial activity almost completely. Farnesyl diphosphate, isopentenyl diphosphate, farnesyl monophosphate and inorganic diphosphate protect the synthase against the inactivation by N-ethylmaleimide, farnesyl diphosphate being the most effective. The presence of Mg2+ is essential for the protection by isopentenyl diphosphate and inorganic diphosphate. For protection of the synthase activity against the inactivation by 2,3-butanedione, the presence of farnesyl diphosphate, isopentenyl diphosphate and Mg2+ is more effective than that of the individual substrates and Mg2+. Inorganic diphosphate provides substantial protection. In the absence of component A, the component B activity is not protected by any substrates or its analogue) [Yoshida 1989b]; p-chloromercuribenzoate (results in a rapid loss of the component B activity. Component A is resistant, retaining the initial activity almost completely. Farnesyl diphosphate, isopentenyl diphosphate, farnesyl monophosphate and inorganic diphosphate protect the synthase against the inactivation by N-ethylmaleimide, farnesyl diphosphate being the most effective. The presence of Mg2+ is essential for the protection by isopentenyl diphosphate and inorganic diphosphate. For protection of the synthase activity against the inactivation by 2,3-butanedione, the presence of farnesyl diphosphate, isopentenyl diphosphate and Mg2+ is more effective than that of the individual substrates and Mg2+. Inorganic diphosphate provides substantial protection. In the absence of component A, the component B activity is not protected by any substrates or its analogue) [Yoshida 1989b]; 7,11-dimethyl-2,6,10-dodecatrien-1-yl diphosphate analogue of farnesyl diphosphate. Two aspartate-rich motifs and the other characteristic motifs in subunit HexB are located around the diphosphate part of 7,11-dimethyl-2,6,10-dodecatrien-1-yl diphosphate [Sasaki 2011]
KM in Micrococcus luteus: 0.0067 mM for (2E,6E)-farnesyl diphosphate (pH 8.5, 37°C, mutant enzyme subunit-A(wild-type)/subunit-B(A79F)) [Zhang 2000]; 0.0075 mM for (2E,6E)-farnesyl diphosphate (pH 8.5, 37°C, mutant enzyme subunit-A(wild-type)/subunit-B(A79L)) [Zhang 2000]; 0.0089 mM for (2E,6E)-farnesyl diphosphate (pH 8.5, 37°C, wild-type enzyme) [Zhang 2000]; 0.0105 mM for (2E,6E)-farnesyl diphosphate (pH 8.5, 37°C, mutant enzyme subunit-A(wild-type)/subunit-B(V76G)) [Zhang 2000]; 0.0124 mM for geranylgeranyl diphosphate (pH 8.5, 37°C, wild-type enzyme) [Zhang 2000]; 0.0137 mM for isopentenyl diphosphate (pH 8.5, 37°C, mutant enzyme subunit-A(wild-type)/subunit-B(V76G)) [Zhang 2000]; 0.0184 mM for isopentenyl diphosphate (pH 8.5, 37°C, wild-type enzyme) [Zhang 2000]; 0.0186 mM for isopentenyl diphosphate (pH 8.5, 37°C, mutant enzyme subunit-A(wild-type)/subunit-B(A79F)) [Zhang 2000]; 0.0216 mM for isopentenyl diphosphate (pH 8.5, 37°C, mutant enzyme subunit-A(wild-type)/subunit-B(A79L)) [Zhang 2000]; 0.0216 mM for geranylgeranyl diphosphate (pH 8.5, 37°C, mutant enzyme subunit-A(wild-type)/subunit-B(V76G)) [Zhang 2000]; 0.0478 mM for geranylgeranyl diphosphate (pH 8.5, 37°C, mutant enzyme subunit-A(wild-type)/subunit-B(A79L)) [Zhang 2000]; 0.385 mM for geranylgeranyl diphosphate (pH 8.5, 37°C, mutant enzyme subunit-A(wild-type)/subunit-B(A79F)) [Zhang 2000]
Variants in Micrococcus luteus: A79F (mutant enzyme subunit-A(wild-type)/subunit-B(A79L) shows 10fold increased Vmax-values and 11fold decreased Km-values for geranyl diphosphate, which becomes the most preferred substrate of the allylic primers. 5fold increase in KM-value for geranylgeranyl diphosphate. Mutation results in shortening the chain length of the major product. The major products are farnesylgeranyl diphosphate and geranylgeranyl diphosphate) [Zhang 2000]; A79L (mutant enzyme subunit-A(wild-type)/subunit-B(A79L) shows 7fold increased Vmax-values and 6fold decreased Km-values for geranyl diphosphate, which becomes the most preferred substrate of the allylic primers. 3.9fold increase in KM-value for geranylgeranyl diphosphate. Mutation results in shortening the chain length of the major product. The major product is farnesylgeranyl diphosphate) [Zhang 2000]; several amino acid residues in the larger subunits Bacillus subtilis heptaprenyl diphosphate synthase are selected for substitutions by site-directed mutagenesis and examined by combination with the corresponding wild type or mutated smaller subunits [Zhang 2000]; V76G (mutant enzyme subunit-A(wild-type)/subunit-B(V76G) gives octaprenyl diphosphate as the final products with farnesyl diphosphate as an allylic primer) [Zhang 2000]
Subunits in Micrococcus luteus: x * 20000 (component A), + x * 60000 (component B), during the course of purification the enzyme is resolved into two components (A and B), each of which has no catalytic activity but restore the hexaprenyl diphosphate synthase activity when combined with each other, gel filtration [Fujii 1982]; catalytic site of the synthase is formed by cooperative interaction between components A and B [Yoshida 1989b]; x * 18000-49000 (component B) + x * 13000-24000 (component A), gel filtration [Yoshida 1987]
Molecular weight in Micrococcus luteus: 20000 Da (x * 20000 (component A), + x * 60000 (component B), during the course of purification the enzyme is resolved into two components (A and B), each of which has no catalytic activity but restore the hexaprenyl diphosphate synthase activity when combined with each other, gel filtration) [Fujii 1982]; 60000 Da (x * 20000 (component A), + x * 60000 (component B), during the course of purification the enzyme is resolved into two components (A and B), each of which has no catalytic activity but restore the hexaprenyl diphosphate synthase activity when combined with each other, gel filtration) [Fujii 1982]; 50000 Da (a stable complex of the two essential components of hexaprenyl diphosphate synthase, which represents the catalytically active state of this enzyme, gel filtration) [Yoshida 1989a]
Thermal stability in Micrococcus luteus: component A is more stable against heat treatment than component B. The former retains 75% of its original activity for restoration after a 5 min treatment at 50°C while the latter loses 75% of its activity [Fujii 1982]
Crystal structure in Micrococcus luteus: crystal structure both in the substrate-free form and in complex with 7,11-dimethyl-2,6,10-dodecatrien-1-yl diphosphate ammonium salt, an analog of farnesyl diphosphate, to 2.5 A and 2.7 A resolution, respectively. The structure of subunit HexB is composed of mostly antiparallel alpha-helices joined by connecting loops. Two aspartate-rich motifs and the other characteristic motifs in HexB are located around the diphosphate part of 7,11-dimethyl-2,6,10-dodecatrien-1-yl diphosphate. Despite the very low amino acid sequence identity and the distinct polypeptide chain lengths between subunits HexA and HexB, the structure of HexA is quite similar to that of HexB. The aliphatic tail of 7,11-dimethyl-2,6,10-dodecatrien-1-yl diphosphate is accommodated in a large hydrophobic cleft starting from HexB and penetrating to the inside of HexA suggesting that HexB catalyzes the condensation reactions and that HexA is directly involved in the product chain length control in cooperation with HexB [Sasaki 2011]
Cloning in Micrococcus luteus: co-expressed with C30-carotenoid backbone synthase CrtM variants from Staphylococcus aureus in Escherichia coli XL10-Gold cells [Li 2019]
Purification in Micrococcus luteus: during the course of purification the enzyme is resolved into two components (A and B), each of which has no catalytic activity but restore the hexaprenyl pyrophosphate synthetase activity when combined with each other [Fujii 1982]; purification of component A, purification of component B [Yoshida 1987]
Natural substrates and products in Micrococcus luteus B-P 26: (2E,6E)-farnesyl diphosphate + 3 isopentenyl diphosphate -> 3 diphosphate + all-trans-hexaprenyl diphosphate (the enzyme prefers farnesyl diphosphate to geranylgeranyl diphosphate (activity is 3fold higher) as an allylic substrate and does not show activity for geranyl diphosphate and dimethylallyl diphosphate) [Fujii 1982]
Substrates and products in Micrococcus luteus B-P 26: geranylgeranyl diphosphate + 2 isopentenyl diphosphate -> 2 diphosphate + all-trans-hexaprenyl diphosphate (the enzyme prefers farnesyl diphosphate to geranylgeranyl diphosphate (activity is 3fold higher) as an allylic substrate and does not show activity for geranyl diphosphate and dimethylallyl diphosphate) [Fujii 1982]; (2E,6E)-farnesyl diphosphate + 3 isopentenyl diphosphate -> 3 diphosphate + all-trans-hexaprenyl diphosphate [Yoshida 1989a, Yoshida 1989b, Zhang 2000]; (2E,6E)-farnesyl diphosphate + 1 but-3-enyl diphosphate -> diphosphate + (E)-norgeranylgeranyl diphosphate [Nagaki 2001]; (2E,6E)-farnesyl diphosphate + 3-ethylbut-3-enyl diphosphate -> diphosphate + (all-E)-3-ethyl-7,11,15-trimethylhexadeca-2,6,10,14-tetraenyl diphosphate + (all-E)-3,7-diethyl-11,15,19-trimethylicosa-2,6,10,14,18-pentaenyl diphosphate [Nagaki 2001]; norfarnesyl diphosphate is not accepted as substrate [Nagaki 2001]; (2E,6E)-farnesyl diphosphate + 3-ethylbut-3-enyl diphosphate -> diphosphate + (all-E)-3-ethyl-7,11,15-trimethylhexadeca-2,6,10,14-tetraenyl diphosphate + (all-E)-3,7-diethyl-11,15,19-trimethyleicosa-2,6,10,14,18-pentaenyl diphosphate [Nagaki 2004]; (2E,6E)-farnesyl diphosphate + 3-propylbut-3-enyl diphosphate -> ? [Nagaki 2004]; (2E,6E)-farnesyl diphosphate + but-3-enyl diphosphate -> diphosphate + (E)-norgeranylgeranyl diphosphate [Nagaki 2004]; no activity with 3-butylbut-3-enyl diphosphate, norfarnesyl diphosphate or norgeranylgeranyl diphosphate [Nagaki 2004]; geranyl diphosphate + 4 isopentenyl diphosphate -> 4 diphosphate + all-trans-hexaprenyl diphosphate (geranyl diphosphate is a poor substrate) [Zhang 2000]; geranylgeranyl diphosphate + 2 isopentenyl diphosphate -> 2 diphosphate + all-trans-hexaprenyl diphosphate [Zhang 2000]
Natural substrates and products in Saccharomyces cerevisiae: (2E,6E)-farnesyl diphosphate + 3 isopentenyl diphosphate -> 3 diphosphate + all-trans-hexaprenyl diphosphate [Camesasca 2018]
Localisation in Saccharomyces cerevisiae: mitochondrion [Camesasca 2018]
Natural substrates and products in Saccharomyces cerevisiae BY4743: (2E,6E)-farnesyl diphosphate + 3 isopentenyl diphosphate -> 3 diphosphate + all-trans-hexaprenyl diphosphate [Camesasca 2018]

Enzyme: EC 2.5.1.83: hexaprenyl-diphosphate synthase [(2E,6E)-farnesyl-diphosphate specific].
Class: Transferases > Transferring alkyl or aryl groups, other than methyl groups > Transferring alkyl or aryl groups, other than methyl groups (only sub-subclass identified to date)
Synonyms: hexaprenyl pyrophosphate synthetase, HexPP synthase, HexPPs, HexPS
KEGG pathways: Biosynthesis of secondary metabolites; Terpenoid backbone biosynthesis
MetaCyc pathways: hexaprenyl diphosphate biosynthesis
Protein in Micrococcus luteus: hexs-a (O66127), hexs-b (O66129) (O66127: component A of hexaprenyl diphosphate synthase, O66129: component B of hexaprenyl diphosphate synthase) [Fujii 1982, Yoshida 1989a, Yoshida 1989b, Shimizu 1998, Yoshida 1987, Zhang 2000]; hexs-a (O66127), hexs-b (O66129) (O66127: component A of hexaprenyl diphosphate synthase, O66129: component B of hexaprenyl diphosphate synthase; B-P 26) [Nagaki 2001, Nagaki 2004]; hexs-b (O66129) (and O66127 O66129: large subunit HexB, O66127: small subunit HexA) [Sasaki 2011]; studied in [Li 2019]
Names used in Micrococcus luteus: hexaprenyl pyrophosphate synthetase [Fujii 1982]; HexPS [Nagaki 2001, Li 2019]; HexPP synthase [Nagaki 2004, Zhang 2000]; HexPPs [Sasaki 2011]; C30PP synthase [Li 2019]
Protein in Micrococcus luteus B-P 26: hexs-a (O66127), hexs-b (O66129) (O66127: component A of hexaprenyl diphosphate synthase, O66129: component B of hexaprenyl diphosphate synthase) [Fujii 1982, Yoshida 1989a, Yoshida 1989b, Shimizu 1998, Zhang 2000]; hexs-a (O66127), hexs-b (O66129) (O66127: component A of hexaprenyl diphosphate synthase, O66129: component B of hexaprenyl diphosphate synthase; B-P 26) [Nagaki 2001, Nagaki 2004]; hexs-b (O66129) (and O66127 O66129: large subunit HexB, O66127: small subunit HexA) [Sasaki 2011]
Protein in Saccharomyces cerevisiae: studied in [Camesasca 2018]
Names used in Saccharomyces cerevisiae: COQ1 [Camesasca 2018]; Coq1p [Camesasca 2018]; hexaprenyl pyrophosphate synthetase [Camesasca 2018]
Protein in Saccharomyces cerevisiae BY4743: studied in [Camesasca 2018]
Protein in Micrococcus luteus BP-26: hexs-a (O66127), hexs-b (O66129) (O66127: component A of hexaprenyl diphosphate synthase, O66129: component B of hexaprenyl diphosphate synthase) [Yoshida 1987]

References:
[Fujii 1982] Fujii, H.; Koyama, T.; Ogura, K. Hexaprenyl pyrophosphate synthetase from Micrococcus luteus B-P 26. Separation of two essential components (1982), J. Biol. Chem., 257, 14610-14612.
[Yoshida 1989a] Yoshida, I.; Koyama, T.; Ogura, K. Formation of a stable and catalytically active complex of the two essential components of hexaprenyl diphosphate synthase from Micrococcus luteus B-P 26 (1989), Biochem. Biophys. Res. Commun., 160, 448-452.
[Yoshida 1989b] Yoshida, I.; Koyama, T.; Ogura, K. Protection of hexaprenyl-diphosphate synthase of Micrococcus luteus B-P 26 against inactivation by sulphydryl reagents and arginine-specific reagents (1989), Biochim. Biophys. Acta, 995, 138-143.
[Shimizu 1998] Shimizu, N.; Koyama, T.; Ogura, K. Molecular cloning, expression, and characterization of the genes encoding the two essential protein components of Micrococcus luteus B-P 26 hexaprenyl diphosphate synthase (1998), J. Bacteriol., 180, 1578-1581.
[Nagaki 2001] Nagaki, M.; Kimura, K.; Kimura, H.; Maki, Y.; Goto, E.; Nishino, T.; Koyama, T. Artificial substrates of medium-chain elongating enzymes, hexaprenyl- and heptaprenyl diphosphate synthases (2001), Bioorg. Med. Chem. Lett., 11, 2157-2159.
[Nagaki 2004] Nagaki, M.; Miki, Y.; Nakada, M.; Kawakami, J.; Kitahara, H.; Maki, Y.; Gotoh, Y.; Nishino, T.; Koyama, T. Substrate specificities of several prenyl chain elongating enzymes with respect to 4-methyl-4-pentenyl diphosphate (2004), Biosci. Biotechnol. Biochem., 68, 2070-2075.
[Yoshida 1987] Yoshida, I.; Koyama, T.; Ogura, K. Dynamic Interaction between Components of Hexaprenyl Diphosphate Synthase from Micrococcus luteus BP-26 (1987), Biochemistry, 26, 6840-6845.
[Zhang 2000] Zhang, Y.W.; Li, X.Y.; Koyama, T. Chain length determination of prenyltransferases: both heteromeric subunits of medium-chain (E)-prenyl diphosphate synthase are involved in the product chain length determination (2000), Biochemistry, 39, 12717-12722.
[Sasaki 2011] Sasaki, D.; Fujihashi, M.; Okuyama, N.; Kobayashi, Y.; Noike, M.; Koyama, T.; Miki, K. Crystal structure of heterodimeric hexaprenyl diphosphate synthase from Micrococcus luteus B-P 26 reveals that the small subunit is directly involved in the product chain length regulation (2011), J. Biol. Chem., 286, 3729-3740.
[Li 2019] Li, L.; Furubayashi, M.; Hosoi, T.; Seki, T.; Otani, Y.; Kawai-Noma, S.; Saito, K.; Umeno, D. Construction of a nonnatural C60 carotenoid biosynthetic pathway (2019), ACS Synth. Biol., 8, 511-520 .
[Camesasca 2018] Camesasca, L.; Minteguiaga, M.; Farina, L.; Salzman, V.; Aguilar, P.S.; Gaggero, C.; Carrau, F. Overproduction of isoprenoids by Saccharomyces cerevisiae in a synthetic grape juice medium in the absence of plant genes (2018), Int. J. Food Microbiol., 282, 42-48 .